Organism: Homo sapiens
Source: CORUM
Cell line: CHO transfected cells
Purification: x-ray crystallography
Reference: PMID 17435769

Subunits (1):
- KCNQ5 (potassium voltage-gated channel subfamily Q member 5): Potassium voltage-gated channel subfamily KQT member 5; 2 copies

Complex: KCNQ5 homodimer
Homomeric KCNQ2 or KCNQ4 channels are insensitive to gabapentin, whereas KCNQ5 is highly sensitive (PMID: 30021858).
Functions: voltage-gated potassium channel activity; regulation of monoatomic ion transmembrane transport; potassium ion transmembrane transport
Drugs: Retigabine ((D-23129; N-(2-amino-4-(4-fluorobenzylamino)-phenyl) carbamic acid ethyl ester) induced a smaller, yet qualitatively similar effect on KCNQ5 (PMID: 1890900). 4-AP (4-aminopyridine, fampridine) increased the Kv 7.4 (KCNQ4)-mediated current in oocytes and HEK cells but did not affect Kv 7.5 (KCNQ5) current.
